SOS1
Type: protein
Organism: Homo sapiens
Identifier: Q07889
Protein name: Son of sevenless homolog 1

Curated causal relations that act on it:
COPS3 (COP9 signalosome complex subunit 3) stabilizes SOS1 by binding.
  Evidence (PMID 30631038; Homo sapiens): Our observations characterizing the interaction between CSN3 and the Sos1 HD suggest that this domain not only functions regulating Sos-GEF autoinhibition but is also involved in other functional roles, such as the control of Sos protein stability and homeostasis by modulating the degradation and intracellular levels of Sos1.

NCK1 (SH2/SH3 adapter protein NCK1) up-regulates SOS1 by binding.
  Evidence (PMID 7862111; Cricetulus griseus, CHO cell): We also found that nck binds directly to the guanine nucleotide exchange factor sos. / by binding to sos, nckmay bring sos to cell membrane where the ras protein is located.

PLCG1 (1-phosphatidylinositol 4,5-bisphosphate phosphodiesterase gamma-1) up-regulates SOS1 by binding.
  Evidence (PMID 10913276; Homo sapiens): We provide evidence that sos1, a p21ras-specific guanine nucleotide exchange factor, directly binds to the sh3 domain of plc-gamma1, and that the sh3 domain of plc-gamma1 is involved in sos1-mediated p21ras activation.

SHC1 (SHC-transforming protein 1) up-regulates SOS1 by binding.
  Evidence (PMID 17673906; Mus musculus, 3T3-Swiss albino cell): TGF-beta-induced ShcA phosphorylation induces ShcA association with Grb2 and Sos, thereby initiating the well-characterised pathway linking receptor tyrosine kinases with Erk MAP kinases.

phosphatidic acid (small molecule) up-regulates SOS1 by chemical activation.
  Evidence (PMID 17486115; Homo sapiens): Phosphatidic acid interacts with a defined site in the sos ph domain with high affinity and specificity

GRB2 (Growth factor receptor-bound protein 2) up-regulates the activity of SOS1 by relocalization.
  Evidence (PMID 10570290; Homo sapiens, U-937 cell; GRB2 associated guanine nucleotide exchange factor Sos activates Ras through the exchange of GDP for GTP): Grb2 binds and activates sos, which then activates ras, and this activates p110 independently of p85.
  Evidence (PMID 8479541; Homo sapiens; GRB2 associated guanine nucleotide exchange factor Sos activates Ras through the exchange of GDP for GTP): Furthermore, our results indicate that the interaction domains of sos1 and grb2 have evolved so as to bind ligands not with maximal strength but with specificities and affinities that maintain cooperativity. Grb2 binds and activates sos, which then activates ras, and this activates p110 independently of p85.
  Evidence (PMID 23452850; Mus musculus, embryonic cell line; GRB2 associated guanine nucleotide exchange factor Sos activates Ras through the exchange of GDP for GTP): Interaction domains of sos1/grb2 are finely tuned for cooperative control of embryonic stem cell fate.

SPRY1 (Protein sprouty homolog 1) down-regulates SOS1 by binding.
  Evidence (PMID 11585837; Homo sapiens): Taken together, these results establish mammalian sprouty proteins as important negative regulators of growth factor signaling and suggest that sprouty proteins act downstream of the grb2.Sos Complex to selectively uncouple growth factor signals from ras activation and the map kinase pathway.

ERK1/2 (protein family: MAPK3, MAPK1) down-regulates the activity of SOS1 by phosphorylation at Ser1197 (KAYSPRYsISDRTSI), Ser1132 (TLPHGPRsASVSSIS), Ser1167 (ESAPAESsPSKIMSK).
  Evidence (PMID 20724475; Homo sapiens, lung, breast): ERK activation was sufficient for the SOS1 phosphorylation and resulting inhibition of EGF-induced Ras activation. This result also showed that SOS1 could be phosphorylated by ERK in the absence of association with EGFR at the plasma membrane, which is a phosphotyrosine-dependent process.
  Evidence (PMID 8816480; Chlorocebus aethiops, COS cell): In this report, we describe the identification of five map kinase sites (s-1137, s-1167, s-1178, s-1193, and s-1197) on hsos1Replacing the MAP kinase phosphorylation sites with alanine residues results in an increase in the binding affinity of Grb2 to hSos1

ERK1/2 (protein family: MAPK3, MAPK1) down-regulates SOS1 by phosphorylation at Ser1193 (QPTSKAYsPRYSISD), Ser1178 (IMSKHLDsPPAIPPR).
  Evidence (PMID 20724475; Homo sapiens): ERK activation was sufficient for the SOS1 phosphorylation and resulting inhibition of EGF-induced Ras activation. This result also showed that SOS1 could be phosphorylated by ERK in the absence of association with EGFR at the plasma membrane, which is a phosphotyrosine-dependent process.

Gbeta (protein family: GNB5, GNB3, GNB1, GNB2, GNB4) down-regulates SOS1 by phosphorylation.
  Evidence (PMID 8816480; Homo sapiens; inferred from 70% family members): In this report, we describe the identification of five map kinase sites (s-1137, s-1167, s-1178, s-1193, and s-1197) on hsos1

MAPK1 (Mitogen-activated protein kinase 1) down-regulates the activity of SOS1 by phosphorylation at Ser1193 (QPTSKAYsPRYSISD), Ser1197 (KAYSPRYsISDRTSI), Ser1167 (ESAPAESsPSKIMSK), Ser1132 (TLPHGPRsASVSSIS), Ser1178 (IMSKHLDsPPAIPPR).
  Evidence (PMID 8816480; Chlorocebus aethiops, COS cell): In this report, we describe the identification of five map kinase sites (s-1137, s-1167, s-1178, s-1193, and s-1197) on hsos1Replacing the MAP kinase phosphorylation sites with alanine residues results in an increase in the binding affinity of Grb2 to hSos1
  Evidence (PMID 10197981; Homo sapiens): These results suggest that oncogenic ras, acting through mek1 and erk kinases, induces the phosphorylation of smad2 and smad3

MAPK3 (Mitogen-activated protein kinase 3) down-regulates SOS1 by phosphorylation at Ser1193 (QPTSKAYsPRYSISD), Ser1178 (IMSKHLDsPPAIPPR), Ser1167 (ESAPAESsPSKIMSK), Ser1132 (TLPHGPRsASVSSIS).
  Evidence (PMID 7478566; Homo sapiens): For example, inactivation of sos through phosphorylation by the downstream mapk
  Evidence (PMID 8816480; Homo sapiens): In this report, we describe the identification of five map kinase sites (s-1137, s-1167, s-1178, s-1193, and s-1197) on hsos1
  Evidence (PMID 8816480; Homo sapiens): In this report, we describe the identification of five MAP kinase sites (S-1137, S-1167, S-1178, S-1193, and S-1197) on hSos1.Replacing the MAP kinase phosphorylation sites with alanine residues results in an increase in the binding affinity of Grb2 to hSos1